GSR
Organism: Homo sapiens
Identifier: P00390
Protein name: Glutathione reductase, mitochondrial

Regulation collected from pathway and interaction resources:
1. PRKAA1 (5'-AMP-activated protein kinase catalytic subunit alpha-1) activates GSR [PhosphoSite, SIGNOR; PMID 31530934]
2. Signalling regulators without a cited paper, each activates GSR: FGF2 [Wang]
3. AR (Androgen receptor) regulates transcription of GSR [HTRIdb; PMID 20610535]
4. FOXP3 (Forkhead box protein P3) regulates transcription of GSR [HTRIdb; PMID 20554955]
5. hsa-miR-214 targets the mRNA of GSR [miRTarBase; PMID 23905773]
6. Small molecules without a cited paper, each acts on GSR: 2578, 31703, 4033, 5311128 [CancerDrugsDB]
7. Phosphorylation at Thr507 by PRKAA1 [PhosphoSite, SIGNOR; PMID 31530934]
8. Binding partners, no direction known: GSR [HINT, HPRD; PMID 16910673, 21888766, 9151953]; PJA1 [HPRD, InnateDB, SPIKE; PMID 16169070]

Intercellular roles and location: extracellular, intracellular, receptor